microRNA: hsa-miR-4798-5p
Species: Homo sapiens
Database: miRTarBase
Content: experimentally tested microRNA to target interactions; genes are those of the organism named

Weak evidence from HITS-CLIP, PMID 23824327 (2):
- ZNF716 (zinc finger protein 716)
- CXCL6 (C-X-C motif chemokine ligand 6)

Weak evidence from HITS-CLIP, PMID 27418678 (1):
- APRG1 (APRG1 tumor suppressor candidate)

Weak evidence from PAR-CLIP, PMID 20371350 (5):
- ZBTB37 (zinc finger and BTB domain containing 37)
- SMC1A (structural maintenance of chromosomes 1A)
- HMGB1 (high mobility group box 1)
- CTCF (CCCTC-binding factor)
- SET (SET nuclear proto-oncogene)

Weak evidence from PAR-CLIP, PMID 21572407 (1):
- ZNF652 (zinc finger protein 652)

Weak evidence from PAR-CLIP, PMID 23446348 (3):
ONECUT2 RAP2C METRNL

Weak evidence from PAR-CLIP, PMID 23592263 (2):
FAM199X, SYT7
